Type: protein
Organism: Homo sapiens

Curated causal relations that act on it:
ATM (Serine-protein kinase ATM) up-regulates the activity of [this protein] by phosphorylation at Ser135 (VNNESGEsQRGTDFS), Ser308 (NILPDQTsQDLKSKE).
  Evidence (PMID 18571408; in vitro): [this protein] is also a substrate of the ATM kinase. Mutation of ATM-mediated phosphorylation sites on [this protein] reduced its ability to activate ATM, suggesting that [this protein] activation of ATM after DNA damage is enhanced by ATM-mediated [this protein] phosphorylation. We found that mutating S135 and S308 sites to Alanine largely dampened [this protein]'s phosphorylation by ATM (though some phosphorylation remained, due to either a contaminating kinase or an unidentified ATM phosphorylation site).

Regulated entity: AVEN
Identifier: Q9NQS1
Protein name: Cell death regulator Aven